NADH dehydrogenase (ubiquinone) Fe-S protein/flavoprotein complex, mitochondria
KEGG module M00143
Class: Pathway modules > Energy metabolism > ATP synthesis

[Reaction steps]
1) Ubiquinone + NADH + H+ => Ubiquinol + NAD+. Ubiquinone + NADH + H+ + 4 H+ <=> Ubiquinol + NAD+ + 4 H+ (R11945, EC 7.1.1.2); catalysed by NADH dehydrogenase (ubiquinone) Fe-S protein 1 (NDUFS1, K03934), NADH dehydrogenase (ubiquinone) Fe-S protein 2 (NDUFS2, K03935), NADH dehydrogenase (ubiquinone) Fe-S protein 3 (NDUFS3, K03936), NADH dehydrogenase (ubiquinone) Fe-S protein 7 (NDUFS7, K03940), NADH dehydrogenase (ubiquinone) Fe-S protein 8 (NDUFS8, K03941), NADH dehydrogenase (ubiquinone) flavoprotein 1 (NDUFV1, K03942), NADH dehydrogenase (ubiquinone) flavoprotein 2 (NDUFV2, K03943). Genes: human NDUFS1, NDUFS2, NDUFS3, NDUFS7, NDUFS8, NDUFV1, NDUFV2; Arabidopsis EMB1467, nad7, nad9, AT5G11770, AT1G16700, AT1G79010, CI51, AT4G02580.

[Required orthologs, block by block]
1) complex of NADH dehydrogenase (ubiquinone) Fe-S protein 1 (NDUFS1, K03934) + NADH dehydrogenase (ubiquinone) Fe-S protein 2 (NDUFS2, K03935) + NADH dehydrogenase (ubiquinone) Fe-S protein 3 (NDUFS3, K03936) + NADH dehydrogenase (ubiquinone) Fe-S protein 4 (NDUFS4, K03937) + NADH dehydrogenase (ubiquinone) Fe-S protein 5 (NDUFS5, K03938) + NADH dehydrogenase (ubiquinone) Fe-S protein 6 (NDUFS6, K03939) + NADH dehydrogenase (ubiquinone) Fe-S protein 7 (NDUFS7, K03940) + NADH dehydrogenase (ubiquinone) Fe-S protein 8 (NDUFS8, K03941) + NADH dehydrogenase (ubiquinone) flavoprotein 1 (NDUFV1, K03942) + NADH dehydrogenase (ubiquinone) flavoprotein 2 (NDUFV2, K03943) + optionally NADH dehydrogenase (ubiquinone) flavoprotein 3 (NDUFV3, K03944)

[Logical definition]
K03934+K03935+K03936+K03937+K03938+K03939+K03940+K03941+K03942+K03943-K03944

[Organisms with the complete set]
  836 genomes: Animals 633, Fungi 125, Plants 71, Other 5, Protists 2
  Including Homo sapiens (human), Mus musculus (house mouse), Drosophila melanogaster (fruit fly), Caenorhabditis elegans (nematode), Arabidopsis thaliana (thale cress)

[Pathways]
  Oxidative phosphorylation (map00190)
  Metabolic pathways (map01100)
